3-n-butylphthalide
organism not stated, Comparative Toxicogenomics Database, MeSH C027125

3-n-butylphthalide results in decreased activity of protein:
- APP (PMID 21524431)
